Pathway figure: Schisandrol A Exhibits Estrogenic Activity via Estrogen Receptor Alpha-Dependent Signaling Pathway in Estrogen Receptor-Positive Breast Cancer Cells
Paper: Schisandrol A Exhibits Estrogenic Activity via Estrogen Receptor α-Dependent Signaling Pathway in Estrogen Receptor-Positive Breast Cancer Cells. Dahae Lee, et al. Pharmaceutics. 2021 Jul;13(7):1082. PMC8308983, F5
Text mining of the figure suggests these Homo sapiens genes: ESR1, ERAL1, EPHB2, MAPK1, MAPK3, PIK3CA, PIK3CB, PIK3CD, PIK3CG, PIK3R3, PIK3R4, PIK3R5, PIK3R6, PIK3R1, PIK3R2, AKT1, AKT2, AKT3

Caption: Schematic illustration of the underlying mechanism of the estrogenic activity of schisandrol A via estrogen receptor α (ERα)-dependent signaling pathways in MCF-7 estrogen receptor-positive breast cancer cells.
